CCNT2 (cyclin T2)
Signalling relations curated in SPIKE. Organism: Homo sapiens.

Member of: P-TEFb complex (complex)
Upstream: IRF1 activates (+) CCNT2 by transcription regulation [Frontini 2009, PMID 19129219]
Interacts with: TERF2 [PMID 20811636]; HEXIM1 (IP) [PMID 12832472]; PKN1 (Y2H) [PMID 16331689]; PRKDC (IP) [PMID 21214942]; CDK9 (IP) [PMID 9499409, 11282025]